Organism: Homo sapiens

Regulation collected from pathway and interaction resources:
AR (Androgen receptor) regulates transcription of [this gene product] [HTRIdb; PMID 20610535]

Intercellular roles and location: cell surface, intracellular, plasma membrane, receptor, transmembrane, transporter

Target: SLC39A9
Identifier: Q9NUM3
Protein name: Zinc transporter ZIP9